Pathway figure: Integrated transcriptome and microRNA sequencing analyses reveal gene responses in poplar leaves infected by the novel pathogen bean common mosaic virus (BCMV)
Paper: Integrated transcriptome and microRNA sequencing analyses reveal gene responses in poplar leaves infected by the novel pathogen bean common mosaic virus (BCMV). Li Wang, et al. Front Plant Sci. 2023;14:1163232. PMC10308444, F4

Caption: BCMV infection significantly promoted the expression of genes involved in the flavonoid biosynthesis pathway throughout poplar mosaic disease progression. The expression of differentially expressed genes (DEGs) involved in the flavonoid biosynthesis pathway, from phenylalanine to flavonoid metabolites (A), and the expression heatmap of DEGs involved in the flavonoid biosynthesis pathway (B). The red and upward arrow represented the upregulatory expression of genes in poplar leaves, the green and downward arrow represented the downregulatory expression, while the blue and bidirectional arrow represented the mixed regulatory expression of genes. Two side-by-side arrows were used to exhibit the expression of every DEG, the first arrow represented the short-period diseased (SD) leaves, while the second arrow represented the long-period diseased (LD) leaves. ANR, anthocyanin reductase; ANS, anthocyanidin synthase; CHI, chalcone isomerase; CHS, chalcone synthase; CYP75B1, flavonoid 3’-monooxygenase; DFR, dihydroflavonol 4-reductase; FLS, flavonol synthase; HCT, shikimate O-hydroxycinnamoyl transferase; LAR, leucoanthocyantin reductase; PAL, phenylalanine ammonia-lyase.
